# Regulatory protein SWI4 (SWI4, UniProt P25302)

Organism: Saccharomyces cerevisiae S288C

## Regulation
Protein MLP1 activates (+) Regulatory protein SWI4
Mitogen-activated protein kinase SLT2/MPK1 activates (+) Regulatory protein SWI4

## Function
DNA binding component of the SBF complex (Swi4p-Swi6p); a transcriptional activator that in concert with MBF (Mbp1-Swi6p) regulates late G1-specific transcription of targets including cyclins and genes required for DNA synthesis and repair; Slt2p-independent regulator of cold growth; acetylation at two sites, K1016 and K1066, regulates interaction with Swi6p. - SGD